Regulon: PhoB regulon
Organism: Thermosipho africanus TCF52B
Source: RegPrecise 3
Regulator type: Transcription factor
Regulation mode: activator
Size: 7 genes in 1 operons
Method: comparative genomics reconstruction; positions are relative to the first gene's start codon
Biological process: Phosphate metabolism
Effector: Inorganic phosphate
Regulator family: OmpR
Regulator locus tag: THA_119
Regulog: PhoB - Thermotogales

Regulated operons:
Operon pstS-pstC-pstA-pstB-phoU-phoB-phoR
  Site: CTTAACA-(3)-CTTAATA at -87 (score 7.6)
  pstS (THA_124): Phosphate ABC transport system, substrate-binding protein
  pstC (THA_123): Phosphate ABC transport system, permease protein 1
  pstA (THA_122): Phosphate ABC transport system, permease protein 2
  pstB (THA_121): Phosphate ABC transport system, ATP-binding protein
  phoU (THA_120): Regulator of phosphate transport
  phoB (THA_119): Phosphate starvation responsive two-component system, responsive regulator
  phoR (THA_118): Phosphate starvation responsive two-component system, sensor kinase
